Organism: Homo sapiens

## Subunits
Beta-soluble NSF attachment protein (NAPB, UniProt Q9H115). Required for vesicular transport between the endoplasmic reticulum and the Golgi apparatus.
Synaptosomal-associated protein 25 (SNAP25, UniProt P60880). t-SNARE involved in the molecular regulation of neurotransmitter release. May play an important role in the synaptic function of specific neuronal systems. Associates with proteins involved in vesicle docking and membrane fusion. Regulates plasma membrane recycling through its interaction with CENPF
Syntaxin-12 (STX12, UniProt Q86Y82). SNARE that acts to regulate protein transport between late endosomes and the trans-Golgi network. The SNARE complex containing STX6, STX12, VAMP4 and VTI1A mediates vesicle fusion (in vitro) (By similarity).
Vesicle-associated membrane protein 2 (VAMP2, UniProt P63027). Involved in the targeting and/or fusion of transport vesicles to their target membrane.
Vesicle-associated membrane protein 3 (VAMP3, UniProt Q15836). SNARE involved in vesicular transport from the late endosomes to the trans-Golgi network.

Enzyme or complex: SNARE complex (SNAP25, VAMP3, VAMP2, NAPB, STX13)